stevioside
Rattus norvegicus, Comparative Toxicogenomics Database, MeSH C012043

Stevioside results in decreased secretion of protein:
- Acp5 (PMID 21089163)

Interactions in context:
- stevioside inhibits the reaction [Scopolamine results in increased activity of ACHE protein] (PMID 20871768)

Effects on cell and tissue processes:
- bisphenol A diglycidyl ether inhibits the reaction [stevioside inhibits the reaction [[Glycerol results in increased apoptotic process] which results in decreased expression of BCL2 protein]], in Kidney (PMID 32737941)
- bisphenol A diglycidyl ether inhibits the reaction [stevioside inhibits the reaction [[Glycerol results in increased apoptotic process] which results in increased expression of BAX protein]], in Kidney (PMID 32737941)
- stevioside inhibits the reaction [[Glycerol results in increased apoptotic process] which results in decreased expression of BCL2 protein], in Kidney (PMID 32737941)
- stevioside inhibits the reaction [[Glycerol results in increased apoptotic process] which results in increased expression of BAX protein], in Kidney (PMID 32737941)
- bisphenol A diglycidyl ether inhibits the reaction [stevioside inhibits the reaction [Glycerol results in increased creatine kinase activity]], in Serum (PMID 32737941)
- stevioside inhibits the reaction [Glycerol results in increased creatine kinase activity], in Serum (PMID 32737941)
- bisphenol A diglycidyl ether inhibits the reaction [stevioside inhibits the reaction [[Glycerol affects creatinine metabolic process] which results in increased abundance of Creatinine]], in Serum (PMID 32737941)
- stevioside inhibits the reaction [[Glycerol affects creatinine metabolic process] which results in increased abundance of Creatinine], in Serum (PMID 32737941)
- bisphenol A diglycidyl ether inhibits the reaction [stevioside inhibits the reaction [[Glycerol results in increased detection of oxidative stress] which results in decreased abundance of Glutathione]], in Kidney (PMID 32737941)
- bisphenol A diglycidyl ether inhibits the reaction [stevioside inhibits the reaction [[Glycerol results in increased detection of oxidative stress] which results in increased abundance of Superoxides]], in Kidney (PMID 32737941)
- bisphenol A diglycidyl ether inhibits the reaction [stevioside inhibits the reaction [[Glycerol results in increased detection of oxidative stress] which results in increased abundance of Thiobarbituric Acid Reactive Substances]], in Kidney (PMID 32737941)
- stevioside inhibits the reaction [[Glycerol results in increased detection of oxidative stress] which results in decreased abundance of Glutathione], in Kidney (PMID 32737941)
- stevioside inhibits the reaction [[Glycerol results in increased detection of oxidative stress] which results in increased abundance of Superoxides], in Kidney (PMID 32737941)
- stevioside inhibits the reaction [[Glycerol results in increased detection of oxidative stress] which results in increased abundance of Thiobarbituric Acid Reactive Substances], in Kidney (PMID 32737941)
- bisphenol A diglycidyl ether inhibits the reaction [stevioside inhibits the reaction [[Glycerol affects iron ion homeostasis] which results in increased export of Iron]], in Serum (PMID 32737941)
- stevioside inhibits the reaction [[Glycerol affects iron ion homeostasis] which results in increased export of Iron], in Serum (PMID 32737941)
- stevioside results in increased lipid homeostasis, in Serum (PMID 21089163)
- [stevioside results in increased lipid homeostasis] which results in decreased abundance of Lipids, in Serum (PMID 21089163)
- bisphenol A diglycidyl ether inhibits the reaction [stevioside inhibits the reaction [[Glycerol affects potassium ion homeostasis] which results in increased abundance of Potassium]], in Serum (PMID 32737941)
- stevioside inhibits the reaction [[Glycerol affects potassium ion homeostasis] which results in increased abundance of Potassium], in Serum (PMID 32737941)
- [stevioside co-treated with Inulin] results in increased regulation of plasma lipoprotein particle levels, in Serum (PMID 21089163)
- bisphenol A diglycidyl ether inhibits the reaction [stevioside inhibits the reaction [[Glycerol affects urea metabolic process] which results in increased abundance of Urea]], in Serum (PMID 32737941)
- stevioside inhibits the reaction [[Glycerol affects urea metabolic process] which results in increased abundance of Urea], in Serum (PMID 32737941)
